MNXR154144: 8-methyl-decanoyl-ACP malonyl-acyl-carrier-protein C-acyltransferase decarboxylating

Reaction: 8-methyl-decanoyl-ACP + carboxyacetyl-[acyl-carrier protein] = CO2 + 3-Oxododecanoyl-[acyl-carrier protein] + acyl carrier protein
Not balanced or not checked.
Compounds:
- 8-methyl-decanoyl-ACP (MNXM1092021; biggM:8mdACP)
- carboxyacetyl-[acyl-carrier protein] (MNXM731937; chebi:17330), C3H3O3S*, charge 0, SMILES [*]SC(=O)CC(=O)O
- CO2 (MNXM13; chebi:16526), CO2, charge 0, SMILES O=C=O
- 3-Oxododecanoyl-[acyl-carrier protein] (MNXM728596; biggM:3oddecACP), C23H41N2O9PS*, charge -1, SMILES [*]OP(=O)([O-])OCC(C)(C)C(O)C(=O)NCCC(=O)NCCSC(=O)CC(=O)CCCCCCCCC
- acyl carrier protein (named as in the source reaction)

The same reaction in each source database:
- BiGG 8MDAM (8-methyl-decanoyl-ACP malonyl-acyl-carrier-protein C-acyltransferase decarboxylating): 3-Oxododecanoyl-[acyl-carrier protein] + Acyl carrier protein + CO2 CO2 = H+ + Malonyl-[acyl-carrier protein] + 8-methyl-decanoyl-ACP
